Pcdhgb2 (MGI:MGI:1935170)
Organism: Mus musculus
Type: Gene Ontology causal activity model

Annotated activities:
- Pcdhgb2 has protein binding; input Pcdha7 [physical interaction: PMID 15347688]
- Pcdhgb2 has protein binding; input Pcdha4 [physical interaction: PMID 15347688]
Other statements:
- Pcdhgb2 (located in membrane) [direct assay: PMID 15347688]